4-5-dihydroxy-2-3-pentanedione (cpd08636) in ModelSEED biochemistry

formula C5H8O4, charge 0, mass 132.0; SMILES CC(=O)C(=O)[C@@H](O)CO; InChIKey UYTRITJAZOPLCZ-BYPYZUCNSA-N

Synonyms: (4S)-4,5-dihydroxy-2,3-pentanedione; (4S)-4,5-dihydroxypentane-2,3-dione; (S)-4,5-dihydroxy-2,3-pentanedione; (S)-4,5-dihydroxypentan-2,3-dione; (S)-4,5-dihydroxypentane-2,3-dione; 4,5-dihydroxy-2,3-pentanedione; DHPD; DPD

MetaCyc DIHYDROXYPENTANEDIONE; ChEBI 29484; BiGG dhptd

Formed in:
- S-Ribosylhomocysteine => Homocysteine + 4-5-dihydroxy-2-3-pentanedione (rxn05958, EC 4.4.1.21)
- (2R,4S)-2-methyl-2,3,3,4-tetrahydroxytetrahydrofuran => H2O + 4-5-dihydroxy-2-3-pentanedione (rxn46114)
Consumed in:
- 4-5-dihydroxy-2-3-pentanedione => H2O + H+ + 4-hydroxy-5-methyl-3-2H-furanone (rxn08340)
- 4-5-dihydroxy-2-3-pentanedione => (2R,4S)-2-methyl-2,4-dihydroxydihydrofuran-3-one (rxn20806)
- 4-5-dihydroxy-2-3-pentanedione => (2S,4S)-2-methyl-2,4-dihydroxydihydrofuran-3-one (rxn20807)
- ATP + 4-5-dihydroxy-2-3-pentanedione <=> ADP + H+ + 4-hydroxy-2,3-pentanedione-5-phosphate (rxn26350, EC 2.7.1.189)
- 4-5-dihydroxy-2-3-pentanedione + G6799-MONOMER <=> CPLX0-7749 (rxn28727)